Regulon: HexR regulon
Organism: Shewanella sp MR-7
Source: RegPrecise 3
Regulator type: Transcription factor
Regulation mode: repressor (activator)
Size: 31 genes in 17 operons
Method: comparative genomics reconstruction; positions are relative to the first gene's start codon
Biological process: Central carbohydrate metabolism
Effector: 2-keto-3-deoxy-6-phosphogluconate
Regulator family: RpiR
Regulator locus tag: Shewmr7_1928
Regulog: HexR - Shewanellaceae

Regulated operons:
- aceB-aceA. Site: TGGTAATTAAATTACGT at -351 (score 4.7). Genes: aceB (Shewmr7_2845): Malate synthase (EC 2.3.3.9); aceA (Shewmr7_2844): Isocitrate lyase (EC 4.1.3.1).
- mcp1. Site: CTGTAAATTTATGACAC at -74 (score 4.2). Genes: mcp1 (Shewmr7_3825): methyl-accepting chemotaxis protein.
- nqrA-nqrB-nqrC-nqrD-nqrE-nqrF. Site: TTGTTATAAAACTACAT at -181 (score 5). Genes: nqrA (Shewmr7_3272): NADH:ubiquinone oxidoreductase, Na translocating, alpha subunit; nqrB (Shewmr7_3271): NADH:ubiquinone oxidoreductase, Na translocating, hydrophobic membrane protein NqrB; nqrC (Shewmr7_3270): NADH:ubiquinone oxidoreductase, Na translocating, gamma subunit; nqrD (Shewmr7_3269): NADH:ubiquinone oxidoreductase, Na translocating, hydrophobic membrane protein NqrD; nqrE (Shewmr7_3268): NADH:ubiquinone oxidoreductase, Na translocating, hydrophobic membrane protein NqrE; nqrF (Shewmr7_3267): NADH:ubiquinone oxidoreductase, Na translocating, beta subunit.
- phk. Site: TTGTAAGAAAATTACAA at -73 (score 5.4). Genes: phk (Shewmr7_3047): Xylulose-5-phosphate phosphoketolase (EC 4.1.2.9).
- tal-pgi. Site: TTGTAATTTTTTTACAT at -104 (score 5.3). Genes: tal (Shewmr7_3049): transaldolase; pgi (Shewmr7_3050): Glucose-6-phosphate isomerase (EC 5.3.1.9).
- nupC. Site: TTGAAATTAAACTCCAA at -125 (score 4.4). Genes: nupC (Shewmr7_1100): nucleoside transporter, NupC family.
- cdd. Site: CTGTAACAAAATTACTA at -57 (score 4.9). Genes: cdd (Shewmr7_2481): cytidine deaminase.
- adhE. Site: CTGTATTTTTATTACAT at -134 (score 4.8). Genes: adhE (Shewmr7_1758): Alcohol dehydrogenase (EC 1.1.1.1).
- deoA-deoB-deoD. Site: TTGTAATATTGCTACAG at -85 (score 4.9). Genes: deoA (Shewmr7_1103): Thymidine phosphorylase (EC 2.4.2.4); deoB (Shewmr7_1104): Phosphopentomutase (EC 5.4.2.7); deoD (Shewmr7_1105): Purine nucleoside phosphorylase (EC 2.4.2.1).
- gnd. Site: TGGTAATTAAGTTACAA at -82 (score 5). Genes: gnd (Shewmr7_1684): 6-phosphogluconate dehydrogenase, decarboxylating (EC 1.1.1.44).
- gcvT-gcvH-gcvP. Site: ATGTAAAAAAATTACAT at -321 (score 5.1). Genes: gcvT (Shewmr7_0622): Aminomethyltransferase (glycine cleavage system T protein) (EC 2.1.2.10); gcvH (Shewmr7_0623): Glycine cleavage system H protein; gcvP (Shewmr7_0624): Glycine dehydrogenase [decarboxylating] (glycine cleavage system P protein) (EC 1.4.4.2).
- mcp2. Site: ATGTAATTTAATTACAT at -48 (score 5.5). Genes: mcp2 (Shewmr7_3799): methyl-accepting chemotaxis sensory transducer.
- hexR. Site: TTGTAATATAACAACAG at -250 (score 5). Genes: hexR (Shewmr7_1928): Central carbohydrate metabolism transcription regulator HexR, RpiR family.
- gapB. Site: CTCTAATAAAATTACAG at -183 (score 5). Genes: gapB (Shewmr7_1954): NADPH-dependent glyceraldehyde-3-phosphate dehydrogenase (EC 1.2.1.13).
- pykA. Site: TTGTAACTTTACTACAT at -75 (score 5). Genes: pykA (Shewmr7_1927): Pyruvate kinase (EC 2.7.1.40).
- zwf-pgl-edd-eda. Site: CTGTTGTTATATTACAA at -79 (score 5). Genes: zwf (Shewmr7_1929): Glucose-6-phosphate 1-dehydrogenase (EC 1.1.1.49); pgl (Shewmr7_1930): 6-phosphogluconolactonase (EC 3.1.1.31), eukaryotic type; edd (Shewmr7_1931): Phosphogluconate dehydratase (EC 4.2.1.12); eda (Shewmr7_1932): 2-dehydro-3-deoxyphosphogluconate aldolase (EC 4.1.2.14).
- gapA2. Site: TGGTAATTTTACTACCA at -49 (score 4.6). Genes: gapA2 (Shewmr7_1952): glyceraldehyde-3-phosphate dehydrogenase, type I.
